IscR regulon
Pseudomonas aeruginosa PAO1, RegPrecise 3

Biological process: Iron-sulfur cluster biogenesis
Effector: Iron-sulfur cluster redox state
Regulator family: Rrf2
Regulator locus tag: PA3815
Regulog: IscR - Pseudomonadaceae
Regulator type: Transcription factor
Regulation mode: activator (repressor)
Size: 9 genes in 2 operons
Method: comparative genomics reconstruction; positions are relative to the first gene's start codon

Regulated operons:
- iscR-iscS-iscU-iscA-hscB-hscA-fdx-yfhJ. Site: ATAGTTGACCTAATTACTCGGATAA at -71 (score 7.1). Genes: iscR (PA3815): Iron-sulfur cluster regulator IscR; iscS (PA3814): Cysteine desulfurase (EC 2.8.1.7), IscS subfamily; iscU (PA3813): Iron-sulfur cluster assembly scaffold protein IscU; iscA (PA3812): Iron binding protein IscA for iron-sulfur cluster assembly; hscB (PA3811): Chaperone protein HscB; hscA (PA3810): Chaperone protein HscA; fdx (PA3809): ferredoxin, 2Fe-2S type, ISC system; yfhJ (PA3808): putative Fe-S cluster assembly protein.
- erpA. Site: TTAGTTGACCATTTTTCTGGGACAA at -81 (score 6.4). Genes: erpA (PA0665): ErpA, essential respiratory protein A / probable iron binding protein from the HesB_IscA_SufA family.
